Curated chemical-gene interactions, Comparative Toxicogenomics Database (part 14 of 18)
Organism: Rattus norvegicus

- schizandrin B inhibits the reaction [the compound results in decreased expression of TBC1D31 mRNA] (PMID 31150632)
- schizandrin B inhibits the reaction [the compound results in decreased expression of TBCK mRNA] (PMID 31150632)
- schizandrin B inhibits the reaction [the compound results in increased expression of TBKBP1 mRNA] (PMID 31150632)
- schizandrin B inhibits the reaction [the compound results in increased expression of TBL3 mRNA] (PMID 31150632)
- schizandrin B inhibits the reaction [the compound results in increased expression of TBRG1 mRNA] (PMID 31150632)
- schizandrin B inhibits the reaction [the compound results in increased expression of TBRG4 mRNA] (PMID 31150632)
- schizandrin B inhibits the reaction [the compound results in decreased expression of TBX3 mRNA] (PMID 31150632)
- [the compound co-treated with Phenobarbital co-treated with Methoxamine] results in increased expression of TBXAS1 protein (PMID 12500202)
- schizandrin B inhibits the reaction [the compound results in decreased expression of TCAIM mRNA] (PMID 31150632)
- schizandrin B inhibits the reaction [the compound results in decreased expression of TCEA3 mRNA] (PMID 31150632)
- schizandrin B inhibits the reaction [the compound results in increased expression of TCOF1 mRNA] (PMID 31150632)
- schizandrin B inhibits the reaction [the compound results in increased expression of TCP1-PS1 mRNA] (PMID 31150632)
- schizandrin B inhibits the reaction [the compound results in decreased expression of TEAD2 mRNA] (PMID 31150632)
- schizandrin B inhibits the reaction [the compound results in decreased expression of TEF mRNA] (PMID 31150632)
- schizandrin B inhibits the reaction [the compound results in increased expression of TERF2 mRNA] (PMID 31150632)
- schizandrin B inhibits the reaction [the compound results in decreased expression of TERT mRNA] (PMID 31150632)
- schizandrin B inhibits the reaction [the compound results in increased expression of TES mRNA] (PMID 31150632)
- schizandrin B inhibits the reaction [the compound results in decreased expression of TEX264 mRNA] (PMID 31150632)
- schizandrin B inhibits the reaction [the compound results in increased expression of TEX30 mRNA] (PMID 31150632)
- schizandrin B inhibits the reaction [the compound results in decreased expression of TF mRNA] (PMID 31150632)
- Melatonin inhibits the reaction [the compound results in decreased expression of TFAM protein] (PMID 26882442)
- schizandrin B inhibits the reaction [the compound results in increased expression of TFB2M mRNA] (PMID 31150632)
- schizandrin B inhibits the reaction [the compound results in increased expression of TFCP2L1 mRNA] (PMID 31150632)
- schizandrin B inhibits the reaction [the compound results in increased expression of TFE3 mRNA] (PMID 31150632)
- schizandrin B inhibits the reaction [the compound results in increased expression of TFG mRNA] (PMID 31150632)
- Curcumin inhibits the reaction [the compound results in decreased expression of TFRC protein] (PMID 18340409)
- Thioctic Acid inhibits the reaction [the compound results in increased expression of TGFA mRNA] (PMID 29233029)
- 1,3,7,9-tetramethyluric acid inhibits the reaction [[Dietary Fats co-treated with Ethanol co-treated with the compound] results in increased expression of TGFB1 protein] (PMID 35872049)
- alogliptin inhibits the reaction [[Diethylnitrosamine co-treated with the compound] results in increased expression of TGFB1 protein] (PMID 33840231)
- alogliptin promotes the reaction [taxifolin inhibits the reaction [[Diethylnitrosamine co-treated with the compound] results in increased expression of TGFB1 protein]] (PMID 33840231)
- Aspirin inhibits the reaction [the compound results in increased expression of TGFB1 protein] (PMID 21360558)
- Atropine inhibits the reaction [the compound results in increased expression of TGFB1 mRNA] (PMID 18472332)
- [the compound co-treated with Ethanol] results in increased expression of TGFB1 protein (PMID 30543783)
- [the compound co-treated with lard co-treated with Ethanol] results in increased expression of TGFB1 protein (PMID 17223571)
- Carvedilol inhibits the reaction [the compound results in increased expression of TGFB1 protein] (PMID 30254303)
- Colchicine inhibits the reaction [the compound results in increased expression of TGFB1 protein] (PMID 23146695)
- Colforsin inhibits the reaction [the compound results in increased expression of TGFB1 protein] (PMID 27590029)
- crocin inhibits the reaction [the compound results in increased expression of TGFB1 mRNA] (PMID 32633567)
- Curcumin inhibits the reaction [the compound results in increased expression of TGFB1 protein] (PMID 18006644)
- Dalteparin inhibits the reaction [the compound results in increased expression of TGFB1 mRNA] (PMID 17166617)
- Dalteparin inhibits the reaction [the compound results in increased expression of TGFB1 protein] (PMID 17166617)
- [Dietary Fats co-treated with Ethanol co-treated with the compound] results in increased expression of TGFB1 protein (PMID 35872049)
- [Diethylnitrosamine co-treated with the compound] results in increased expression of TGFB1 protein (PMID 33840231)
- Dimethyl Fumarate inhibits the reaction [the compound results in increased expression of TGFB1 protein] (PMID 30703375)
- Drugs, Chinese Herbal inhibits the reaction [the compound results in increased expression of TGFB1 mRNA] (PMID 12632512, 15818738, 17163593)
- Drugs, Chinese Herbal inhibits the reaction [the compound results in increased expression of TGFB1 protein] (PMID 12632512, 15818738, 17163593)
- ebselen inhibits the reaction [the compound results in increased expression of TGFB1 mRNA] (PMID 11903743)
- Estradiol inhibits the reaction [the compound results in increased expression of TGFB1 protein] (PMID 12378635)
- Fish Oils inhibits the reaction [the compound results in increased expression of TGFB1 protein] (PMID 24144775)
- gadolinium chloride inhibits the reaction [the compound results in increased expression of TGFB1 mRNA] (PMID 11408273)
- gadolinium chloride inhibits the reaction [the compound results in increased expression of TGFB1 protein] (PMID 11408273)
- Glycine Agents inhibits the reaction [the compound results in increased expression of TGFB1 mRNA] (PMID 11408273)
- Glycine Agents inhibits the reaction [the compound results in increased expression of TGFB1 protein] (PMID 11408273)
- Ibuprofen inhibits the reaction [the compound results in increased expression of TGFB1 protein] (PMID 21360558)
- Limonene inhibits the reaction [the compound results in increased expression of TGFB1 protein] (PMID 29251412)
- Losartan inhibits the reaction [the compound results in increased expression of TGFB1 protein] (PMID 12930639)
- Losartan inhibits the reaction [the compound results in increased secretion of TGFB1 protein] (PMID 15573910)
- Melatonin inhibits the reaction [the compound results in increased expression of TGFB1 mRNA] (PMID 26882442)
- methyl ferulate inhibits the reaction [[the compound co-treated with Ethanol] results in increased expression of TGFB1 protein] (PMID 30543783)
- Octreotide inhibits the reaction [the compound results in increased expression of TGFB1 protein] (PMID 12890342)
- olmesartan inhibits the reaction [the compound results in increased expression of TGFB1 protein] (PMID 24144775)
- olmesartan inhibits the reaction [Fish Oils inhibits the reaction [the compound results in increased expression of TGFB1 protein]] (PMID 24144775)
- Perindopril inhibits the reaction [the compound affects the expression of TGFB1 mRNA] (PMID 16596278)
- Perindopril inhibits the reaction [the compound results in increased expression of TGFB1 mRNA] (PMID 16872305)
- Perindopril inhibits the reaction [the compound results in increased expression of TGFB1 protein] (PMID 12930639, 14761280, 16097048)
- Pioglitazone affects the reaction [the compound results in increased expression of TGFB1 mRNA] (PMID 16484506)
- Pioglitazone inhibits the reaction [the compound results in increased expression of TGFB1 mRNA] (PMID 12055599)
- pirfenidone inhibits the reaction [the compound results in increased expression of TGFB1 mRNA] (PMID 12445421)
- Plant Extracts inhibits the reaction [the compound results in increased expression of TGFB1 mRNA] (PMID 17157831)
- puerarin inhibits the reaction [the compound results in increased expression of TGFB1 protein] (PMID 23146695)
- Quercetin inhibits the reaction [the compound results in increased expression of TGFB1 mRNA] (PMID 22989100)
- raspberry ketone inhibits the reaction [the compound results in increased expression of TGFB1 mRNA] (PMID 37009719)
- [Resveratrol co-treated with raspberry ketone] inhibits the reaction [the compound results in increased expression of TGFB1 mRNA] (PMID 37009719)
- Resveratrol inhibits the reaction [the compound results in increased expression of TGFB1 mRNA] (PMID 37009719)
- Resveratrol inhibits the reaction [the compound results in increased secretion of TGFB1 protein] (PMID 17429801)
- rhein inhibits the reaction [the compound results in increased expression of TGFB1 protein] (PMID 12546737)
- Rivaroxaban inhibits the reaction [the compound results in increased expression of TGFB1 protein] (PMID 30719803)
- Rosiglitazone inhibits the reaction [the compound results in increased expression of TGFB1 mRNA] (PMID 12055599)
- S-allylcysteine inhibits the reaction [the compound results in increased expression of TGFB1 protein] (PMID 16614485)
- Silymarin inhibits the reaction [the compound results in increased expression of TGFB1 protein] (PMID 15754394)
- Sirolimus inhibits the reaction [the compound results in increased expression of TGFB1 mRNA] (PMID 10535884)
- [Taurine co-treated with epigallocatechin gallate co-treated with Genistein] inhibits the reaction [the compound results in increased expression of TGFB1 protein] (PMID 25448286)
- Taurine inhibits the reaction [the compound results in increased expression of TGFB1 mRNA] (PMID 15893842)
- Taurine inhibits the reaction [the compound results in increased expression of TGFB1 protein] (PMID 15931870)
- taxifolin inhibits the reaction [[Diethylnitrosamine co-treated with the compound] results in increased expression of TGFB1 protein] (PMID 33840231)
- taxifolin promotes the reaction [alogliptin inhibits the reaction [[Diethylnitrosamine co-treated with the compound] results in increased expression of TGFB1 protein]] (PMID 33840231)
- teriflunomide inhibits the reaction [the compound results in increased secretion of TGFB1 protein] (PMID 15586409)
- Thalidomide inhibits the reaction [the compound results in increased expression of TGFB1 mRNA] (PMID 17030452)
- Thalidomide inhibits the reaction [the compound results in increased expression of TGFB1 protein] (PMID 17030452)
- theanine inhibits the reaction [the compound results in increased expression of TGFB1 mRNA] (PMID 25852135)
- theanine inhibits the reaction [the compound results in increased expression of TGFB1 protein] (PMID 25852135)
- Valsartan inhibits the reaction [the compound results in increased expression of TGFB1 mRNA] (PMID 16872305)
- Valsartan inhibits the reaction [the compound results in increased expression of TGFB1 protein] (PMID 16872305)
- Verapamil inhibits the reaction [[the compound co-treated with lard co-treated with Ethanol] results in increased expression of TGFB1 protein] (PMID 17223571)
- Y 27632 inhibits the reaction [the compound results in increased expression of TGFB1 protein] (PMID 13678700)
- [Quercetin co-treated with the compound] results in increased expression of TGFB3 mRNA (PMID 22989100)
- Drugs, Chinese Herbal inhibits the reaction [the compound results in increased expression of TGFBR2 mRNA] (PMID 15818738, 17163593)
- Perindopril inhibits the reaction [the compound results in increased expression of TGFBR2 mRNA] (PMID 16872305)
- Valsartan inhibits the reaction [the compound results in increased expression of TGFBR2 mRNA] (PMID 16872305)
- schizandrin B inhibits the reaction [the compound results in increased expression of TGIF1 mRNA] (PMID 31150632)
- schizandrin B inhibits the reaction [the compound results in increased expression of TGM1 mRNA] (PMID 31150632)
- Cystamine inhibits the reaction [the compound results in increased expression of TGM2 mRNA] (PMID 17708605)
- Cystamine inhibits the reaction [the compound results in increased expression of TGM2 protein] (PMID 17708605)
- schizandrin B inhibits the reaction [the compound results in decreased expression of TGM2 mRNA] (PMID 31150632)
- schizandrin B inhibits the reaction [the compound results in increased expression of THAP4 mRNA] (PMID 31150632)
- schizandrin B inhibits the reaction [the compound results in decreased expression of THBS2 mRNA] (PMID 31150632)
- schizandrin B inhibits the reaction [the compound results in increased expression of THG1L mRNA] (PMID 31150632)
- schizandrin B inhibits the reaction [the compound results in decreased expression of THNSL2 mRNA] (PMID 31150632)
- schizandrin B inhibits the reaction [the compound results in decreased expression of TIMELESS mRNA] (PMID 31150632)
- schizandrin B inhibits the reaction [the compound results in decreased expression of TIMM44 mRNA] (PMID 31150632)
- [the compound co-treated with Ethanol] results in increased expression of TIMP1 mRNA (PMID 30543783)
- [the compound co-treated with Ethanol] results in increased expression of TIMP1 protein (PMID 30543783)
- Cystamine inhibits the reaction [the compound results in increased expression of TIMP1 mRNA] (PMID 17708605)
- ebselen inhibits the reaction [the compound results in increased expression of TIMP1 mRNA] (PMID 11903743)
- FR 167653 inhibits the reaction [the compound results in increased expression of TIMP1 protein] (PMID 17334410)
- Interleukin 1 Receptor Antagonist Protein inhibits the reaction [the compound results in increased expression of TIMP1 mRNA] (PMID 16762003)
- Interleukin 1 Receptor Antagonist Protein inhibits the reaction [the compound results in increased expression of TIMP1 protein] (PMID 16762003)
- [Methionine co-treated with Betaine co-treated with Choline co-treated with Folic Acid] inhibits the reaction [the compound results in increased expression of TIMP1 mRNA] (PMID 39736447)
- methyl ferulate inhibits the reaction [[the compound co-treated with Ethanol] results in increased expression of TIMP1 mRNA] (PMID 30543783)
- methyl ferulate inhibits the reaction [[the compound co-treated with Ethanol] results in increased expression of TIMP1 protein] (PMID 30543783)
- obeticholic acid inhibits the reaction [the compound results in increased expression of TIMP1 mRNA] (PMID 15860571)
- oxymatrine inhibits the reaction [the compound results in increased expression of TIMP1 protein] (PMID 15633229)
- Pioglitazone affects the reaction [the compound results in increased expression of TIMP1 mRNA] (PMID 16484506)
- pirfenidone inhibits the reaction [the compound results in increased expression of TIMP1 mRNA] (PMID 12445421)
- Plant Extracts inhibits the reaction [the compound results in increased expression of TIMP1 mRNA] (PMID 17157831)
- puerarin inhibits the reaction [the compound results in increased expression of TIMP1 mRNA] (PMID 23500774)
- [Quercetin co-treated with the compound] results in increased expression of TIMP1 mRNA (PMID 22989100)
- [raspberry ketone co-treated with Resveratrol] inhibits the reaction [the compound results in increased expression of TIMP1 protein] (PMID 37009719)
- raspberry ketone inhibits the reaction [the compound results in increased expression of TIMP1 protein] (PMID 37009719)
- Resveratrol inhibits the reaction [the compound results in increased expression of TIMP1 protein] (PMID 37009719)
- Sulfasalazine inhibits the reaction [the compound results in increased expression of TIMP1 protein] (PMID 15633128)
- Thalidomide inhibits the reaction [the compound results in increased expression of TIMP1 mRNA] (PMID 17030452)
- Thalidomide inhibits the reaction [the compound results in increased expression of TIMP1 protein] (PMID 17030452)
- 2-(4-(quinolin-2-yl-methoxy)phenyl)-2-cyclopentylacetic acid inhibits the reaction [the compound results in increased expression of TIMP2 mRNA] (PMID 16033810)
- [the compound co-treated with Celecoxib] results in increased expression of TIMP2 mRNA (PMID 16420518)
- obeticholic acid inhibits the reaction [the compound results in increased expression of TIMP2 mRNA] (PMID 15860571)
- schizandrin B inhibits the reaction [the compound results in increased expression of TIPARP mRNA] (PMID 31150632)
- schizandrin B inhibits the reaction [the compound results in increased expression of TIPRL mRNA] (PMID 31150632)
- schizandrin B inhibits the reaction [the compound results in increased expression of TJAP1 mRNA] (PMID 31150632)
- schizandrin B inhibits the reaction [the compound results in increased expression of TJP2 mRNA] (PMID 31150632)
- schizandrin B inhibits the reaction [the compound results in decreased expression of TK1 mRNA] (PMID 31150632)
- [Olive Oil analog co-treated with the compound] affects the expression of TKT protein (PMID 25303780)
- schizandrin B inhibits the reaction [the compound results in decreased expression of TLE2 mRNA] (PMID 31150632)
- Curcumin inhibits the reaction [the compound results in increased expression of TLR2 mRNA] (PMID 22683883)
- Curcumin inhibits the reaction [the compound results in increased expression of TLR2 protein] (PMID 22683883)
- schizandrin B inhibits the reaction [the compound results in decreased expression of TLR3 mRNA] (PMID 31150632)
- alogliptin inhibits the reaction [[Diethylnitrosamine co-treated with the compound] results in increased expression of TLR4 protein] (PMID 33840231)
- alogliptin promotes the reaction [taxifolin inhibits the reaction [[Diethylnitrosamine co-treated with the compound] results in increased expression of TLR4 protein]] (PMID 33840231)
- Chlorogenic Acid inhibits the reaction [the compound results in increased expression of TLR4 mRNA] (PMID 23146752)
- Chlorogenic Acid inhibits the reaction [the compound results in increased expression of TLR4 protein] (PMID 23146752)
- Curcumin inhibits the reaction [the compound results in increased expression of TLR4 mRNA] (PMID 22683883)
- Curcumin inhibits the reaction [the compound results in increased expression of TLR4 protein] (PMID 22683883)
- [Diethylnitrosamine co-treated with the compound] results in increased expression of TLR4 protein (PMID 33840231)
- Lipopolysaccharides promotes the reaction [the compound results in increased expression of TLR4 protein] (PMID 17504260)
- [Methionine co-treated with Betaine co-treated with Choline co-treated with Folic Acid] inhibits the reaction [the compound results in increased expression of TLR4 mRNA] (PMID 39736447)
- taxifolin inhibits the reaction [[Diethylnitrosamine co-treated with the compound] results in increased expression of TLR4 protein] (PMID 33840231)
- taxifolin promotes the reaction [alogliptin inhibits the reaction [[Diethylnitrosamine co-treated with the compound] results in increased expression of TLR4 protein]] (PMID 33840231)
- schizandrin B inhibits the reaction [the compound results in decreased expression of TM2D2 mRNA] (PMID 31150632)
- [the compound co-treated with TM4SF4 protein] results in increased expression of TNF mRNA (PMID 17069928)
- [the compound co-treated with TM4SF4 protein] results in increased expression of TNF protein (PMID 17069928)
- [the compound co-treated with TM4SF4 protein] results in increased expression of TNFRSF1A mRNA (PMID 17069928)
- [the compound co-treated with TM4SF4 protein] results in increased expression of TNFRSF1A protein (PMID 17069928)
- schizandrin B inhibits the reaction [the compound results in decreased expression of TM4SF4 mRNA] (PMID 31150632)
- schizandrin B inhibits the reaction [the compound results in increased expression of TMA16 mRNA] (PMID 31150632)
- schizandrin B inhibits the reaction [the compound results in increased expression of TMBIM1 mRNA] (PMID 31150632)
- schizandrin B inhibits the reaction [the compound results in increased expression of TMCC1 mRNA] (PMID 31150632)
- schizandrin B inhibits the reaction [the compound results in decreased expression of TMED4 mRNA] (PMID 31150632)
- schizandrin B inhibits the reaction [the compound results in decreased expression of TMEM106C mRNA] (PMID 31150632)
- schizandrin B inhibits the reaction [the compound results in increased expression of TMEM11 mRNA] (PMID 31150632)
- schizandrin B inhibits the reaction [the compound results in decreased expression of TMEM126B mRNA] (PMID 31150632)
- schizandrin B inhibits the reaction [the compound results in decreased expression of TMEM131L mRNA] (PMID 31150632)
- schizandrin B inhibits the reaction [the compound results in decreased expression of TMEM135 mRNA] (PMID 31150632)
- schizandrin B inhibits the reaction [the compound results in decreased expression of TMEM140 mRNA] (PMID 31150632)
- schizandrin B inhibits the reaction [the compound results in decreased expression of TMEM143 mRNA] (PMID 31150632)
- schizandrin B inhibits the reaction [the compound results in decreased expression of TMEM14C mRNA] (PMID 31150632)
- schizandrin B inhibits the reaction [the compound results in increased expression of TMEM150C mRNA] (PMID 31150632)
- schizandrin B inhibits the reaction [the compound results in decreased expression of TMEM160 mRNA] (PMID 31150632)
- schizandrin B inhibits the reaction [the compound results in increased expression of TMEM171 mRNA] (PMID 31150632)
- schizandrin B inhibits the reaction [the compound results in decreased expression of TMEM176A mRNA] (PMID 31150632)
- schizandrin B inhibits the reaction [the compound results in decreased expression of TMEM176B mRNA] (PMID 31150632)
- schizandrin B inhibits the reaction [the compound results in decreased expression of TMEM184A mRNA] (PMID 31150632)
- schizandrin B inhibits the reaction [the compound results in increased expression of TMEM184B mRNA] (PMID 31150632)
- schizandrin B inhibits the reaction [the compound results in increased expression of TMEM185B mRNA] (PMID 31150632)
- schizandrin B inhibits the reaction [the compound results in decreased expression of TMEM19 mRNA] (PMID 31150632)
- schizandrin B inhibits the reaction [the compound results in decreased expression of TMEM203 mRNA] (PMID 31150632)
- schizandrin B inhibits the reaction [the compound results in decreased expression of TMEM218 mRNA] (PMID 31150632)
- schizandrin B inhibits the reaction [the compound results in decreased expression of TMEM219 mRNA] (PMID 31150632)
- schizandrin B inhibits the reaction [the compound results in decreased expression of TMEM223 mRNA] (PMID 31150632)
- schizandrin B inhibits the reaction [the compound results in decreased expression of TMEM242 mRNA] (PMID 31150632)
- schizandrin B inhibits the reaction [the compound results in decreased expression of TMEM243 mRNA] (PMID 31150632)
- schizandrin B inhibits the reaction [the compound results in decreased expression of TMEM256 mRNA] (PMID 31150632)
- schizandrin B inhibits the reaction [the compound results in decreased expression of TMEM267 mRNA] (PMID 31150632)
- schizandrin B inhibits the reaction [the compound results in decreased expression of TMEM53 mRNA] (PMID 31150632)
- schizandrin B inhibits the reaction [the compound results in increased expression of TMEM62 mRNA] (PMID 31150632)
- schizandrin B inhibits the reaction [the compound results in decreased expression of TMEM63B mRNA] (PMID 31150632)
- schizandrin B inhibits the reaction [the compound results in decreased expression of TMEM64 mRNA] (PMID 31150632)
- schizandrin B inhibits the reaction [the compound results in increased expression of TMEM68 mRNA] (PMID 31150632)
- schizandrin B inhibits the reaction [the compound results in decreased expression of TMEM86B mRNA] (PMID 31150632)
- schizandrin B inhibits the reaction [the compound results in decreased expression of TMEM9 mRNA] (PMID 31150632)
- schizandrin B inhibits the reaction [the compound results in decreased expression of TMLHE mRNA] (PMID 31150632)
- schizandrin B inhibits the reaction [the compound results in increased expression of TMOD3 mRNA] (PMID 31150632)
- schizandrin B inhibits the reaction [the compound results in decreased expression of TMPRSS6 mRNA] (PMID 31150632)
- schizandrin B inhibits the reaction [the compound results in decreased expression of TMT1B mRNA] (PMID 31150632)
- schizandrin B inhibits the reaction [the compound results in decreased expression of TMTC4 mRNA] (PMID 31150632)
- 1,3,7,9-tetramethyluric acid inhibits the reaction [[Dietary Fats co-treated with Ethanol co-treated with the compound] results in increased expression of TNF protein] (PMID 35872049)
- allyl isothiocyanate inhibits the reaction [the compound results in increased expression of TNF mRNA] (PMID 27241356)
- [almond oil co-treated with the compound] results in decreased expression of TNF mRNA (PMID 27623180)
- Anthocyanins inhibits the reaction [the compound results in increased expression of TNF protein] (PMID 30825423)
- Carbon Monoxide inhibits the reaction [the compound results in increased expression of TNF protein] (PMID 17173083)
- [the compound co-treated with Alcohols] results in increased expression of TNF protein (PMID 17659698)
- [the compound co-treated with Diethylnitrosamine] results in increased expression of TNF protein (PMID 28935427)
- [the compound co-treated with lipopolysaccharide, E coli O55-B5] results in increased expression of TNF protein (PMID 15123356)
- the compound promotes the reaction [Lipopolysaccharides results in increased secretion of TNF protein] (PMID 16045604)
- Chlorogenic Acid inhibits the reaction [the compound results in increased expression of TNF mRNA] (PMID 23146752)
- Cholesterol, HDL inhibits the reaction [[lipopolysaccharide, E coli O55-B5 co-treated with the compound] results in increased expression of TNF protein] (PMID 15123356)
- [Chondroitin Sulfates co-treated with Hyaluronic Acid] inhibits the reaction [the compound results in increased expression of TNF protein] (PMID 14697411)
- Colchicine inhibits the reaction [the compound results in increased expression of TNF protein] (PMID 23146695)
- Colforsin inhibits the reaction [the compound results in increased expression of TNF protein] (PMID 27590029)
- crocin inhibits the reaction [the compound results in increased expression of TNF mRNA] (PMID 32633567)
- crocin inhibits the reaction [the compound results in increased expression of TNF protein] (PMID 25899501)
- Curcumin inhibits the reaction [the compound results in increased expression of TNF mRNA] (PMID 17383825, 22683883)
- Curcumin inhibits the reaction [the compound results in increased expression of TNF protein] (PMID 17383825, 18006644)
- [Dietary Fats co-treated with Ethanol co-treated with the compound] results in increased expression of TNF protein (PMID 35872049)
- Edaravone inhibits the reaction [the compound results in increased expression of TNF mRNA] (PMID 14567445)
- Ellagic Acid inhibits the reaction [the compound results in increased expression of TNF protein] (PMID 35236242)
- Gabexate inhibits the reaction [the compound results in increased expression of TNF protein] (PMID 15830285)
- Hemin inhibits the reaction [the compound results in increased expression of TNF protein] (PMID 17173083)
- Hesperidin inhibits the reaction [[the compound co-treated with Diethylnitrosamine] results in increased expression of TNF protein] (PMID 28935427)
- isoliquiritigenin inhibits the reaction [the compound results in increased expression of TNF protein] (PMID 25450236)
- Ketoconazole inhibits the reaction [the compound results in increased expression of TNF protein] (PMID 31168027)
- Limonene inhibits the reaction [the compound results in increased expression of TNF protein] (PMID 29251412)
- Lipids promotes the reaction [sesamol inhibits the reaction [the compound results in increased expression of TNF protein]] (PMID 25410024)
- Losartan inhibits the reaction [the compound results in increased secretion of TNF protein] (PMID 15573910)
- [Melatonin co-treated with Folic Acid] inhibits the reaction [the compound results in increased expression of TNF mRNA] (PMID 23374533)
- Melatonin inhibits the reaction [the compound results in increased secretion of TNF protein] (PMID 15714805)
- [Methionine co-treated with Betaine co-treated with Choline co-treated with Folic Acid] inhibits the reaction [the compound results in increased expression of TNF mRNA] (PMID 39736447)
- Oils, Volatile inhibits the reaction [the compound results in increased expression of TNF mRNA] (PMID 30578595)

Compound: Carbon Tetrachloride (MeSH D002251)
